Organism: Homo sapiens
Type: enzyme
Location: Single-pass membrane protein; Mitochondrion inner membrane; Matrix side
General function: Involved in NADH dehydrogenase (ubiquinone) activity
Specific function: Accessory subunit of the mitochondrial membrane respiratory chain NADH dehydrogenase (Complex I), that is believed not to be involved in catalysis. Complex I functions in the transfer of electrons from NADH to the respiratory chain. The immediate electron acceptor for the enzyme is believed to be ubiquinone
Domains: NDUF_B12 (PF08122)

## Associated metabolites
NADH; Sulfide; Fe2+; NAD; FAD; QH2; Ubiquinone-1; Ubiquinone-2

## Gene Ontology
Component: mitochondrion; intracellular membrane-bounded organelle; membrane-bounded organelle; organelle
Function: nadh dehydrogenase activity; nadh dehydrogenase (quinone) activity; nadh dehydrogenase (ubiquinone) activity; oxidoreductase activity, acting on nadh or nadph; catalytic activity; oxidoreductase activity

## References
PMID 15489334, PMID 9878551, PMID 12611891, PMID 9425316

Protein: NADH dehydrogenase [ubiquinone] 1 beta subcomplex subunit 3 (gene NDUFB3, UniProt O43676, HMDBP00172, locus 2q31.3); also called CI-B12, Complex I-B12, NADH-ubiquinone oxidoreductase B12 subunit